Automatic matches of the figure's words to Homo sapiens gene names (unchecked): OSCAR, TREM2, SIRPB1, TRAF6, LHX2, IDS, IRF8, MAFB, CA1, GSK3B, NFATC1

Caption: Induction of nuclear factor-activated T cells c1 (NFATc1) in osteoclasts. Receptor activator of nuclear factor-kappa B (NF-κB) ligand (RANKL) induces the NFATc1 gene via the NF-κB and c-Fos signaling pathway. Cooperation between RANKL and the costimulatory signals for receptor activator of NF-κB (RANK) synergistically activates phospholipase Cγ (PLCγ) and calcium signaling, which are critical for NFATc1 induction and activation. Activation of calcium signaling leads to the recruitment of NFATc1 to its own promoter for the robust induction of NFATc1. In contrast, RANKL downregulates anti-osteoclastogenic genes such as interferon regulatory factor 8 (IRF8), V-maf avian musculoaponeurotic fibrosarcoma oncogene homolog B (MafB), inhibitors of differentiation (Ids) and LIM homeobox 2 (Lhx2), which inhibit NFATc1 expression mediated by RANKL. RANKL, receptor activator of nuclear factor-kappa B (NF-κB) ligand; OSCAR, osteoclast-associated receptor; PIR-A, paired immunoglobulin-like receptor-A; RANK, receptor activator of nuclear factor-kappa B; TREM-2, triggering receptor expressed in myeloid cells-2; SIRPβ1, signal-regulatory protein β1; TRAF6, tumor necrosis factor receptor-associated factor 6; FcRγ, Fc receptor common γ subunit; DAP12, DNAX-activating protein 12; IRF8, interferon regulatory factor-8; MafB, V-maf avian musculoaponeurotic fibrosarcoma oncogene homolog B; Ids, inhibitors of differentiation; Lhx2, LIM homeobox 2; PLC-γ, phospholipase C-γ; NF-κB, nuclear factor-kappa B; GSK3, glycogen synthase kinase 3; NFATc1, nuclear factor-activated T cells c1.
Paper: Regulation of NFATc1 in Osteoclast Differentiation. Jung Ha Kim, et al. J Bone Metab. 2014 Nov;21(4):233-241. PMC4255043, F1
Pathway figure: Induction of nuclear factor-activated T cells c1 (NFATc1) in osteoclasts
